Hedgehog Pathway Inhibitors as Targeted Cancer Therapy and Strategies to Overcome Drug Resistance
Hedgehog Pathway Inhibitors as Targeted Cancer Therapy and Strategies to Overcome Drug Resistance. Ngoc Minh Nguyen, et al. Int J Mol Sci. 2022 Feb;23(3):1733. PMC8835893, F1

Canonical Hedgehog (Hh) signaling pathway in vertebrates. Shh, sonic hedgehog; Dhh, desert hedgehog; Ihh, Indian hedgehog; PTCH, Patched; SMO, Smoothened; SUFU, Suppressor of fused; GLI, glioma-associated oncogene homolog protein.

Possible Homo sapiens genes, matched automatically to the figure's text: SHH, DHH, IHH, SMO, SUFU
Possible Mus musculus genes, matched automatically to the figure's text: Shh, Dhh, Ihh, Smo, Sufu
